LPXC3, UDP-3-O-[3-hydroxymyristoyl] N-acetylglucosamine deacetylase (Arabidopsis thaliana)
============================================================

Lipid-related gene in the LIPID MAPS Proteome Database (LMP011060). Gene ID 839094. UniProt P0DKB8, P0DKB9.

Synonyms: F5A9.8; F5A9_8
EC Number: 3.5.1.-
KEGG pathways: Metabolic pathways
GO function: UDP-3-O-[3-hydroxymyristoyl] N-acetylglucosamine deacetylase activity (IMP)
GO process: lipid A biosynthetic process (IEA); lipid X metabolic process (IMP)
GO component: mitochondrion (IDA)
Domains: Ribosomal protein S5 domain 2-type fold; UDP-3-O-acyl N-acetylglucosamine deacetylase; UDP-3-O-acyl N-acetylglucosamine deacetylase, C-terminal; UDP-3-O-acyl N-acetylglucosamine deacetylase, N-terminal